Pathway: L-asparagine biosynthesis
Organism: Bacillus cereus (strain Q1)

Class: Amino-acid biosynthesis

Sub-pathway: L-asparagine from L-aspartate (ammonia route)
Step 1 of 1: Aspartate--ammonia ligase, gene asnA (BCQ_1818), UniProt B9IX36, EC 6.3.1.1
  L-aspartate + NH4(+) + ATP = L-asparagine + AMP + diphosphate + H(+) [RHEA:11372]
  Location: Cytoplasm
  Evidence for the pathway: by sequence model
